Antibiotic biosynthesis in Micromonospora sp. (strain ATCC 39149 / NRRL 15099 / SCC 1413)

Class: Antibiotic biosynthesis

Member: L-evernosamine nitrososynthase, gene evdC, UniProt C4RPA1, EC 1.14.13.187
  dTDP-beta-L-evernosamine + 2 NADPH + 2 O2 + H(+) => dTDP-2,3,6-trideoxy-3-C-methyl-4-O-methyl-3-nitroso-beta-L-arabino-hexopyranose + 2 NADP(+) + 3 H2O [RHEA:40555] PMID:18983146, PMID:20866105, PMID:23885759
  dTDP-beta-L-evernosamine + NADPH + O2 => dTDP-N-hydroxy-beta-L-evernosamine + NADP(+) + H2O [RHEA:40559] PMID:18983146, PMID:20866105, PMID:23885759
  dTDP-N-hydroxy-beta-L-evernosamine + NADPH + O2 + H(+) => dTDP-2,3,6-trideoxy-3-C-methyl-4-O-methyl-3-nitroso-beta-L-arabino-hexopyranose + NADP(+) + 2 H2O [RHEA:40563] PMID:18983146, PMID:20866105, PMID:23885759
  Cofactors: FAD
  Evidence for the pathway: curator inference (PMID:18983146)
